Mst1 (MGI:MGI:96080)
GO-CAM causal activity model. Organism: Mus musculus.

Annotated activities:
- Mst1 acts causally upstream of or within regulation of receptor signaling pathway via JAK-STAT [mutant phenotype: PMID 25049204]
- Mst1 acts causally upstream of or within positive regulation of mammary gland epithelial cell proliferation [mutant phenotype: PMID 25049204]
- Mst1 acts causally upstream of or within mammary gland development [mutant phenotype: PMID 25049204]
- Mst1 acts causally upstream of or within mammary duct terminal end bud growth [mutant phenotype: PMID 25049204]
- Mst1 acts causally upstream of or within regulation of macrophage chemotaxis [mutant phenotype: PMID 25049204]
- Mst1 acts causally upstream of or within positive regulation of gene expression [mutant phenotype: PMID 25049204]
- Mst1 acts causally upstream of or within embryo implantation [direct assay: PMID 12606483]
- Mst1 acts causally upstream of or within negative regulation of epithelial cell apoptotic process [mutant phenotype: PMID 25049204]
Other statements:
- Mst1 (located in vacuole) [direct assay: PMID 25049204]